IMP biosynthesis via de novo pathway in Leptospira borgpetersenii serovar Hardjo-bovis (strain JB197)

Class: Purine metabolism

Sub-pathway: 5-formamido-1-(5-phospho-D-ribosyl)imidazole-4-carboxamide from 5-amino-1-(5-phospho-D-ribosyl)imidazole-4-carboxamide (10-formyl THF route)
Step 1 of 1: Bifunctional purine biosynthesis protein PurH, gene purH (LBJ_1329), UniProt Q04T56, EC 2.1.2.3, 3.5.4.10
  (6R)-10-formyltetrahydrofolate + 5-amino-1-(5-phospho-beta-D-ribosyl)imidazole-4-carboxamide = 5-formamido-1-(5-phospho-D-ribosyl)imidazole-4-carboxamide + (6S)-5,6,7,8-tetrahydrofolate [RHEA:22192]
  IMP + H2O = 5-formamido-1-(5-phospho-D-ribosyl)imidazole-4-carboxamide [RHEA:18445]
  Evidence for the pathway: by sequence model

Sub-pathway: IMP from 5-formamido-1-(5-phospho-D-ribosyl)imidazole-4-carboxamide
Step 1 of 1: Bifunctional purine biosynthesis protein PurH, gene purH (LBJ_1329), UniProt Q04T56, EC 2.1.2.3, 3.5.4.10
  (6R)-10-formyltetrahydrofolate + 5-amino-1-(5-phospho-beta-D-ribosyl)imidazole-4-carboxamide = 5-formamido-1-(5-phospho-D-ribosyl)imidazole-4-carboxamide + (6S)-5,6,7,8-tetrahydrofolate [RHEA:22192]
  IMP + H2O = 5-formamido-1-(5-phospho-D-ribosyl)imidazole-4-carboxamide [RHEA:18445]
  Evidence for the pathway: by sequence model

Sub-pathway: N(2)-formyl-N(1)-(5-phospho-D-ribosyl)glycinamide from N(1)-(5-phospho-D-ribosyl)glycinamide (formate route)
Step 1 of 1: Formate-dependent phosphoribosylglycinamide formyltransferase, gene purT (LBJ_2952), UniProt Q04P21, EC 6.3.1.21
  N(1)-(5-phospho-beta-D-ribosyl)glycinamide + formate + ATP => N(2)-formyl-N(1)-(5-phospho-beta-D-ribosyl)glycinamide + ADP + phosphate + H(+) [RHEA:24829]
  Evidence for the pathway: by sequence model

Sub-pathway: 5-amino-1-(5-phospho-D-ribosyl)imidazole from N(2)-formyl-N(1)-(5-phospho-D-ribosyl)glycinamide
Step 1 of 2: Phosphoribosylformylglycinamidine synthase subunit PurL, gene purL (LBJ_2272), UniProt Q04QS4, EC 6.3.5.3
  N(2)-formyl-N(1)-(5-phospho-beta-D-ribosyl)glycinamide + L-glutamine + ATP + H2O = 2-formamido-N(1)-(5-O-phospho-beta-D-ribosyl)acetamidine + L-glutamate + ADP + phosphate + H(+) [RHEA:17129]
  Location: Cytoplasm
  Function: Part of the phosphoribosylformylglycinamidine synthase complex involved in the purines biosynthetic pathway. Catalyzes the ATP-dependent conversion of formylglycinamide ribonucleotide (FGAR) and glutamine to yield formylglycinamidine ribonucleotide (FGAM) and glutamate. The FGAM synthase complex is composed of three subunits. PurQ produces an ammonia molecule by converting glutamine to glutamate. PurL transfers the ammonia molecule to FGAR to form FGAM in an ATP-dependent manner. PurS interacts with PurQ and PurL and is thought to assist in the transfer of the ammonia molecule from PurQ to PurL.
  Evidence for the pathway: by sequence model
